# terpentedienyl-diphosphate lyase (decyclizing)
KEGG reaction R09714

Equation
Geranylgeranyl diphosphate <=> Terpentedienyl diphosphate

Compounds
  Geranylgeranyl diphosphate (C00353, C20H36O7P2)
  Terpentedienyl diphosphate (C19815, C20H36O7P2)

Substrate-product pairs
  Geranylgeranyl diphosphate / Terpentedienyl diphosphate (RC02623)

Pathways
  Biosynthesis of various antibiotics (map00998)
  Metabolic pathways (map01100)
  Biosynthesis of secondary metabolites (map01110)

Modules
  Terpentecin biosynthesis, GGAP => terpentecin (M00788)

Enzymes
  terpentedienyl-diphosphate synthase (EC 5.5.1.15)

Orthologs
  terpentedienyl-diphosphate synthase (cyc1, K19835)

Cross-references
  RHEA: 25616
